Organism: Homo sapiens

Regulation collected from pathway and interaction resources:
1. RAB5A (Ras-related protein Rab-5A) activates [this gene product] [SIGNOR; PMID 33722976]
2. AR (Androgen receptor) regulates transcription of [this gene product] [HTRIdb; PMID 20610535]
3. TP53 (Cellular tumor antigen p53) regulates transcription of [this gene product] [HOCOMOCO, JASPAR, PAZAR, DoRothEA confidence C; PMID 21394211]
4. hsa-miR-223-3p targets the mRNA of [this gene product] [miRTarBase; PMID 31712567]

Intercellular roles and location: intracellular, receptor
SIGNOR pathways: Macropinocytosis 

Target: INPP5B
Identifier: P32019
Protein name: Type II inositol 1,4,5-trisphosphate 5-phosphatase